EC 1.2.1.58: phenylglyoxylate dehydrogenase (acylating) (BRENDA)
Reaction: phenylglyoxylate + NAD+ + CoA = benzoyl-S-CoA + CO2 + NADH + H+
Class: Oxidoreductases > Acting on the aldehyde or oxo group of donors > With NAD+ or NADP+ as acceptor
Synonyms: Dehydrogenase, phenylglyoxylate (CoA-benzoylating), Phenylglyoxylate dehydrogenase (CoA benzoylating), Phenylglyoxal:NAD+ oxidoreductase (CoA benzoylating), Phenylglyoxylate:acceptor oxidoreductase, Phenylglyoxylate-acceptor oxidoreductase
KEGG pathways: Phenylalanine metabolism
MetaCyc pathways: phenylacetate degradation II (anaerobic)

Protein:
- Thauera aromatica, Aromatoleum evansii [Schneider 1997, Hirsch 1998]

Natural substrates and products:
- phenylglyoxylate + NAD+ + CoA-SH -> benzoyl-S-CoA + CO2 + NADH (enzyme activity is induced during anaerobic growth with Phe, phenylacetate and phenylglyoxylate, but not with benzoate); Aromatoleum evansii [Hirsch 1998]
- phenylglyoxylate + NAD+ + CoA-SH -> benzoyl-S-CoA + CO2 + NADH (enzyme of anaerobic Phe metabolism); Thauera aromatica, Aromatoleum evansii [Schneider 1997, Hirsch 1998]

Substrates and products:
- enzyme catalyzes a NAD(H):viologen dye transhydrogenation; Aromatoleum evansii [Hirsch 1998]
- 2-oxoisovalerate + NAD+ + CoA-SH -> ? (at 15% of the activity relative to phenylglyoxylate); Aromatoleum evansii [Hirsch 1998]
- phenylglyoxylate + benzyl viologen + CoA-SH -> benzoyl-S-CoA + CO2 + reduced benzyl viologen; Thauera aromatica, Aromatoleum evansii [Schneider 1997, Hirsch 1998]
- phenylglyoxylate + FAD + CoA-SH -> benzoyl-S-CoA + CO2 + FADH2; Aromatoleum evansii [Hirsch 1998]
- phenylglyoxylate + FMN + CoA-SH -> benzoyl-S-CoA + CO2 + FMNH; Aromatoleum evansii [Hirsch 1998]
- phenylglyoxylate + methyl viologen + CoA-SH -> benzoyl-S-CoA + CO2 + reduced methyl viologen; Aromatoleum evansii [Hirsch 1998]
- phenylglyoxylate + NAD+ + CoA-SH -> benzoyl-S-CoA + CO2 + NADH (NADP+ can substitute for NAD+); Thauera aromatica [Schneider 1997]
- phenylglyoxylate + NAD+ + CoA-SH -> benzoyl-S-CoA + CO2 + NADH (reaction is strictly dependent on CoA); Aromatoleum evansii [Hirsch 1998]

Cofactors:
- FAD (contains 1.1 mol FAD per mol of enzyme); Aromatoleum evansii [Hirsch 1998]
- thiamine diphosphate (reaction is strictly dependent on); Aromatoleum evansii [Hirsch 1998]

Metals and ions:
- Iron (iron-sulfur protein, contains 35 mol Fe and 36 mol acid-labile sulfur per mol of enzyme); Aromatoleum evansii [Hirsch 1998]

KM:
- 0.045 mM for phenylglyoxylate; Aromatoleum evansii [Hirsch 1998]
- 0.055 mM for CoA; Aromatoleum evansii [Hirsch 1998]
- 0.074 mM for NAD+; Aromatoleum evansii [Hirsch 1998]

kcat:
- 46 s-1 for benzyl viologen; Aromatoleum evansii [Hirsch 1998]

Specific activity:
- 5.1 µmol/min/mg (NAD+-dependent reaction); Aromatoleum evansii [Hirsch 1998]
- 7.4 µmol/min/mg (benzyl viologen-dependent reaction); Aromatoleum evansii [Hirsch 1998]

Subunits:
- decamer (2 * 50000 + 2 * 48000 + 2 * 43000 + 2 * 24000 + 2 * 11500, SDS-PAGE. The enzyme complex consists of a core enzyme of 4 subunits with the composition alpha2beta2gamma2delta2, this complex is able to reduce viologen dyes. The holoenzyme contains in addition an epsilon2 unit that catalyzes the transfer of electrons from a small ferredoxin-like subunit of the core complex to NAD, this unit also catalyzes the transhydrogenase reaction, carries FAD and resembles ferredoxin:NAD(P)+-oxidoreductase); Aromatoleum evansii [Hirsch 1998]

Molecular weight:
- 11500 Da (2 * 50000 + 2 * 48000 + 2 * 43000 + 2 * 24000 + 2 * 11500, SDS-PAGE. The enzyme complex consists of a core enzyme of 4 subunits with the composition alpha2beta2gamma2delta2, this complex is able to reduce viologen dyes. The holoenzyme contains in addition an epsilon2 unit that catalyzes the transfer of electrons from a small ferredoxin-like subunit of the core complex to NAD, this unit also catalyzes the transhydrogenase reaction, carries FAD and resembles ferredoxin:NAD(P)+-oxidoreductase); Aromatoleum evansii [Hirsch 1998]
- 24000 Da (2 * 50000 + 2 * 48000 + 2 * 43000 + 2 * 24000 + 2 * 11500, SDS-PAGE. The enzyme complex consists of a core enzyme of 4 subunits with the composition alpha2beta2gamma2delta2, this complex is able to reduce viologen dyes. The holoenzyme contains in addition an epsilon2 unit that catalyzes the transfer of electrons from a small ferredoxin-like subunit of the core complex to NAD, this unit also catalyzes the transhydrogenase reaction, carries FAD and resembles ferredoxin:NAD(P)+-oxidoreductase); Aromatoleum evansii [Hirsch 1998]
- 370000 Da (gel filtration); Aromatoleum evansii [Hirsch 1998]
- 43000 Da (2 * 50000 + 2 * 48000 + 2 * 43000 + 2 * 24000 + 2 * 11500, SDS-PAGE. The enzyme complex consists of a core enzyme of 4 subunits with the composition alpha2beta2gamma2delta2, this complex is able to reduce viologen dyes. The holoenzyme contains in addition an epsilon2 unit that catalyzes the transfer of electrons from a small ferredoxin-like subunit of the core complex to NAD, this unit also catalyzes the transhydrogenase reaction, carries FAD and resembles ferredoxin:NAD(P)+-oxidoreductase); Aromatoleum evansii [Hirsch 1998]
- 48000 Da (2 * 50000 + 2 * 48000 + 2 * 43000 + 2 * 24000 + 2 * 11500, SDS-PAGE. The enzyme complex consists of a core enzyme of 4 subunits with the composition alpha2beta2gamma2delta2, this complex is able to reduce viologen dyes. The holoenzyme contains in addition an epsilon2 unit that catalyzes the transfer of electrons from a small ferredoxin-like subunit of the core complex to NAD, this unit also catalyzes the transhydrogenase reaction, carries FAD and resembles ferredoxin:NAD(P)+-oxidoreductase); Aromatoleum evansii [Hirsch 1998]
- 50000 Da (2 * 50000 + 2 * 48000 + 2 * 43000 + 2 * 24000 + 2 * 11500, SDS-PAGE. The enzyme complex consists of a core enzyme of 4 subunits with the composition alpha2beta2gamma2delta2, this complex is able to reduce viologen dyes. The holoenzyme contains in addition an epsilon2 unit that catalyzes the transfer of electrons from a small ferredoxin-like subunit of the core complex to NAD, this unit also catalyzes the transhydrogenase reaction, carries FAD and resembles ferredoxin:NAD(P)+-oxidoreductase); Aromatoleum evansii [Hirsch 1998]

pH optimum:
- 8; Aromatoleum evansii [Hirsch 1998]

Storage:
- 6°C, 1 mM phenylglyoxal, half-life: 2 days; Aromatoleum evansii [Hirsch 1998]
- 6°C, 10% glycerol, half-life: 4 days; Aromatoleum evansii [Hirsch 1998]
- 6°C, without glycerol or substrate, half-life: 10 h; Aromatoleum evansii [Hirsch 1998]

References:
[Schneider 1997] Schneider, S.; Mohamed, M.E.S.; Fuchs, G. Anaerobic metabolism of L-phenylalanine via benzoyl-CoA in the denitrifying bacterium Thauera aromatica (1997), Arch. Microbiol., 168, 310-320.
[Hirsch 1998] Hirsch, W.; Schägger, H.; Fuchs, G. Phenylglyoxylate:NAD+ oxidoreductase (CoA benzoylating), a new enzyme of anaerobic phenylalanine metabolism in the denitrifying bacterium Azoarcus evansii (1998), Eur. J. Biochem., 251, 907-915.